EC 3.4.11.21: aspartyl aminopeptidase (BRENDA) (part 2 of 2)
Reaction: release of an N-terminal aspartate or glutamate from a peptide, with a preference for aspartate

Rout, S.; Mahapatra, R.K. In silico study of M18 aspartyl amino peptidase (M18AAP) of Plasmodium vivax as an antimalarial drug target (2019), Bioorg. Med. Chem., 27, 2553-2571 .
Organisms: Plasmodium vivax
Protein: A0A1G4HB34 (a single gene copy present in Plasmodium vivax)
Substrates and products: M18AAP is an exopeptidase that digests the N-terminal aspartic and glutamic acid which cannot be degraded by any other aminopeptidase
Metals and ions: Zn2+ (the catalytic active site harbors two zinc ions bounded by His/Asp, Asp, Glu, Asp/Glu and His)
Inhibitors (-): (2S)-3-oxo-3-(7-phenylpyrazolo[1,5-a]pyrimidin-3-yl)-2-(6,7,8,9-tetrahydro-5H-[1,2,4]triazolo[4,3-a] (i.e. ZINC54727336); 1,3-dibenzotriazol-1-yl-3-phenyl-propan-1-ol (i.e. ZINC05489290); 1-benzyl-N-[2-(3,4-dimethoxyphenyl)ethyl]piperidin-4-amine; 1-[2-(acridin-9-ylamino)ethyl]-2-methyl-3-phenylmethoxypyridin-4-one; 1-[2-(acridin-9-ylamino)ethyl]-3-phenylmethoxypyridin-4-one; 2-(1,3-benzothiazol-2-ylthio)-N-(5-phenyl-1,3,4-thiadiazol-2-yl)acetamide (i.e. ZINC01158737); 2-(3-oxo-[1,2,4]triazolo[4,3-a]pyridin-2-yl)ethyl (i.e. ZINC47767447); 2-benzothiazol-2-ylsulfanyl-N-[5-(mtolyl)-1,3,4-thiadiazol-2-yl]-acetamide (i.e. ZINC04174427); 3-(5-(H)-[1,2,4]triazino[5,6-b]indol-3-yldisulfanyl)-5-(H)-[1,2,4]triazino[5,6-b]indole (i.e. ZINC06536284); 3-[2-(quinolin-4-ylamino)ethyl]benzene-1,2-diol; 4-(1-quinolin-4-ylpiperidin-3-yl)benzene-1,2-diol; 4-(1-quinolin-4-ylpiperidin-4-yl)benzene-1,2-diol; 4-(1-quinolin-4-ylpyrrolidin-3-yl)benzene-1,2-diol; 4-[(7-chloroquinolin-4-yl)amino]-2-(diethylaminomethyl)phenol; 4-[2-(1,2,3,4-tetrahydroacridin-9-ylamino)ethyl]benzene-1,2-diol; 4-[2-(3,4-dihydro-1H-isoquinolin-2-yl)ethyl]benzene-1,2-diol; 4-[2-(acridin-9-ylamino)ethyl]phenol; 4-[2-(quinolin-4-ylamino)ethyl]benzene-1,2-diol; 4-[2-[(1-benzylpiperidin-4-yl)amino]ethyl]benzene-1,2-diol; 4-[2-[(7-chloroquinolin-4-yl)amino]ethyl]benzene-1,2-diol; 4-[2-[(8-methylquinolin-4-yl)amino]ethyl]benzene-1,2-diol; 4-[2-[methyl(quinolin-4-yl)amino]ethyl]benzene-1,2-diol; 4-[3-(3,4-dimethoxyphenyl)pyrrolidin-1-yl]quinoline; 4-[3-(acridin-9-ylamino)propyl]benzene-1,2-diol; 5-phenyl-N-([1,2,4]triazolo[4,3-a]pyridin-3-ylmethyl)-[1,2,4]triazolo[1,5-a]pyrimidin-7-amine (i.e. ZINC78349763); 5-phenyl-N-[(1R)-1-([1,2,4]triazolo[4,3-a]pyridin-3-yl)ethyl]-[1,2,4]triazolo[1,5-a]pyrimidin-7-amine (i.e. ZINC72883556); 5-phenyl-N-[(1S)-1-([1,2,4]triazolo[4,3-a]pyridin-3-yl)ethyl]-[1,2,4]triazolo[1,5-a]pyrimidin-7-amine (i.e. ZINC72883554); 7-chloro-N-[2-(3,4-dimethoxyphenyl)ethyl]-N-methylquinolin-4-amine; 7-chloro-N-[2-(3,4-dimethoxyphenyl)ethyl]quinolin-4-amine; inhibitor detection using 3-dimensional quantitative structure activity relationship (3D QSAR) modeling, virtual screening and molecular docking studies and interaction analysis, overview. Model evaluation and validation and molecular dynamics analysis; N'-acridin-9-ylethane-1,2-diamine; N-[(3,4-dimethoxyphenyl)methyl]acridin-9-amine; N-[2-(2-bromo-4,5-dimethoxyphenyl)ethyl]-1,2,3,4-tetrahydroacridin-9-amine; N-[2-(2-bromo-4,5-dimethoxyphenyl)ethyl]acridin-9-amine; N-[2-(2-bromo-4,5-dimethoxyphenyl)ethyl]quinolin-4-amine; N-[2-(3,4-dimethoxyphenyl)ethyl]-6-ethoxyquinolin-4-amine; N-[2-(3,4-dimethoxyphenyl)ethyl]-N-methylacridin-9-amine; N-[2-(3,4-dimethoxyphenyl)ethyl]acridin-9-amine; N-[2-(3,4-dimethoxyphenyl)ethyl]isoquinolin-4-amine; N-[2-(3-methoxyphenyl)ethyl]acridin-9-amine; N-[2-(4-methoxyphenyl)ethyl]acridin-9-amine; N-[3-(3,4-dimethoxyphenyl)propyl]acridin-9-amine; N-[[8-chloro-6-(trifluoromethyl)-[1,2,4]triazolo[4,3-a]pyridin-3-yl]methyl]-5-methyl-[1,2,4]triazolo (i.e. ZINC32853471)
IC50: 0.000127 mM for 4-[2-(3,4-dihydro-1H-isoquinolin-2-yl)ethyl]benzene-1,2-diol (pH and temperature not specified in the publication); 0.000145 mM for 1-benzyl-N-[2-(3,4-dimethoxyphenyl)ethyl]piperidin-4-amine (pH and temperature not specified in the publication); 0.000154 mM for 4-[2-[(1-benzylpiperidin-4-yl)amino]ethyl]benzene-1,2-diol (pH and temperature not specified in the publication); 0.0002085 mM for 4-[2-[methyl(quinolin-4-yl)amino]ethyl]benzene-1,2-diol (pH and temperature not specified in the publication); 0.000213 mM for 1-[2-(acridin-9-ylamino)ethyl]-3-phenylmethoxypyridin-4-one (pH and temperature not specified in the publication); 0.000213 mM for 4-[2-[(8-methylquinolin-4-yl)amino]ethyl]benzene-1,2-diol (pH and temperature not specified in the publication); 0.000222 mM for N-[2-(3,4-dimethoxyphenyl)ethyl]isoquinolin-4-amine (pH and temperature not specified in the publication); 0.000222 mM for N-[2-(3,4-dimethoxyphenyl)ethyl]-N-methylacridin-9-amine (pH and temperature not specified in the publication); 0.000238 mM for 4-(1-quinolin-4-ylpiperidin-3-yl)benzene-1,2-diol (pH and temperature not specified in the publication); 0.00025 mM for 1-[2-(acridin-9-ylamino)ethyl]-2-methyl-3-phenylmethoxypyridin-4-one (pH and temperature not specified in the publication); 0.000256 mM for 4-[2-(quinolin-4-ylamino)ethyl]benzene-1,2-diol (pH and temperature not specified in the publication); 0.00027 mM for 4-[3-(acridin-9-ylamino)propyl]benzene-1,2-diol (pH and temperature not specified in the publication); 0.000277 mM for 4-[2-(1,2,3,4-tetrahydroacridin-9-ylamino)ethyl]benzene-1,2-diol (pH and temperature not specified in the publication); 0.000371 mM for 3-[2-(quinolin-4-ylamino)ethyl]benzene-1,2-diol (pH and temperature not specified in the publication); 0.000407 mM for N-[2-(3,4-dimethoxyphenyl)ethyl]acridin-9-amine (pH and temperature not specified in the publication); 0.000455 mM for N-[3-(3,4-dimethoxyphenyl)propyl]acridin-9-amine (pH and temperature not specified in the publication); 0.0005 mM for 4-[3-(3,4-dimethoxyphenyl)pyrrolidin-1-yl]quinoline (pH and temperature not specified in the publication); 0.000593 mM for N-[(3,4-dimethoxyphenyl)methyl]acridin-9-amine (pH and temperature not specified in the publication); 0.000715 mM for N-[2-(3,4-dimethoxyphenyl)ethyl]-6-ethoxyquinolin-4-amine (pH and temperature not specified in the publication); 0.000771 mM for 4-(1-quinolin-4-ylpiperidin-4-yl)benzene-1,2-diol (pH and temperature not specified in the publication); 0.001 mM for N-[2-(4-methoxyphenyl)ethyl]acridin-9-amine (pH and temperature not specified in the publication); 0.001429 mM for 4-[2-(acridin-9-ylamino)ethyl]phenol (pH and temperature not specified in the publication); 0.001514 mM for 7-chloro-N-[2-(3,4-dimethoxyphenyl)ethyl]quinolin-4-amine (pH and temperature not specified in the publication); 0.001614 mM for 4-[2-[(7-chloroquinolin-4-yl)amino]ethyl]benzene-1,2-diol (pH and temperature not specified in the publication); 0.001663 mM for N-[2-(3-methoxyphenyl)ethyl]acridin-9-amine (pH and temperature not specified in the publication); 0.002 mM for N'-acridin-9-ylethane-1,2-diamine (pH and temperature not specified in the publication); 0.002223 mM for N-[2-(2-bromo-4,5-dimethoxyphenyl)ethyl]quinolin-4-amine (pH and temperature not specified in the publication); 0.003327 mM for N-[2-(2-bromo-4,5-dimethoxyphenyl)ethyl]acridin-9-amine (pH and temperature not specified in the publication); 0.00526 mM for 4-[(7-chloroquinolin-4-yl)amino]-2-(diethylaminomethyl)phenol (pH and temperature not specified in the publication)
Function: evolution (the enzyme belongs to the M18 family of proteases); physiological function (the enzyme functions at the terminal stage of hemoglobin degradation of host and completes the hydrolysis process. M18AAP is an exopeptidase that digests the N-terminal aspartic and glutamic acid which cannot be degraded by any other aminopeptidase)
Localisation: cytosol (the enzyme is located within parasite cytosol and exported to parasitophorous vacuole); vacuole (the enzyme is located within parasite cytosol and exported to parasitophorous vacuole)
Source tissue: merozoite; schizont; trophozoite
Subunits: enzyme tertiary structure prediction and validation, primary sequence analysis
Application: drug development (the M18 aspartyl aminopeptidase is a valid target to develop antimalarial drugs against the drug resistant strains of malaria parasite)
Names used: M18 aspartyl aminopeptidase; M18AAP; PvM18AAP

Kumari, M.; Chandra, S.; Tiwari, N.; Subbarao, N. 3D QSAR, pharmacophore and molecular docking studies of known inhibitors and designing of novel inhibitors for M18 aspartyl aminopeptidase of Plasmodium falciparum (2016), BMC Struct. Biol., 16, 12 .
Organisms: Plasmodium falciparum
Protein: M18AAP (Q8I2J3)
Inhibitors (-): 1-benzyl-N-[2-(3,4-dimethoxyphenyl)ethyl]piperidin-4-amine (i.e. CHEMBL585028, 37.29% inhibition); 3-[2-(quinolin-4-ylamino)ethyl]benzene-1,2-diol (i.e. CHEMBL602830, 28.24% inhibition); 4-[(7-chloroquinolin-4-yl)amino]-2-(diethylamino methyl)phenol (i.e. CHEMBL1506682, 32.65% inhibition); 4-[2-(quinolin-4-ylamino)ethyl]benzene-1,2-diol (i.e. CHEMBL511171, 53.68% inhibition); 4-[2-[(7-chloroquinolin-4-yl)amino]ethyl]benzene-1,2-diol (i.e. CHEMBL585601, 55.21% inhibition); 4-[3-(acridin-9-ylamino)propyl]benzene-1,2-diol (i.e. CHEMBL586200, 36.43% inhibition); 7-chloro-N-[2-(3,4-dimethoxyphenyl)ethyl]quinolin-4-amine (i.e. CHEMBL525132, 75.26% inhibition); 8-aminoquinoline; CHEMBL1535; CHEMBL2104009; CHEMBL2414638; CHEMBL303933; CHEMBL339049; CHEMBL35228; CHEMBL36; CHEMBL390368; CHEMBL416956; CHEMBL465847; CHEMBL506; CHEMBL528484; CHEMBL529157; CHEMBL532976; CHEMBL587141; CHEMBL588000; CHEMBL591216; CHEMBL601831; CHEMBL682; CHEMBL76; Chloroquine; 3-dimensional quantitative structure activity relationship (3D QSAR) modeling, pharmacophore modeling, and molecular docking are used to identify potent inhibitors from ChEMBL antimalarial library that bind to M18AAP of Plasmodium falciparum, molecular docking, overview; N-[2-(2-bromo-4,5-dimethoxyphenyl)ethyl]quinolin-4-amine (i.e. CHEMBL429, 37.43% inhibition); N-[2-(3,4-dimethoxyphenyl)ethyl]-6-ethoxyquinolin-4-amine (i.e. CHEMBL245416, 31.93% inhibition); N-[2-(3,4-dimethoxyphenyl)ethyl]isoquinolin-4-amine (i.e. CHEMBL66953, 55.6% inhibition); Quinine
IC50: 0.000145 mM for 1-benzyl-N-[2-(3,4-dimethoxyphenyl)ethyl]piperidin-4-amine (pH and temperature not specified in the publication, a modeled value); 0.000219 mM for N-[2-(3,4-dimethoxyphenyl)ethyl]isoquinolin-4-amine (pH and temperature not specified in the publication, a modeled value); 0.000251 mM for 4-[2-(quinolin-4-ylamino)ethyl]benzene-1,2-diol (pH and temperature not specified in the publication, a modeled value); 0.000269 mM for 4-[3-(acridin-9-ylamino)propyl]benzene-1,2-diol (pH and temperature not specified in the publication, a modeled value); 0.000363 mM for 3-[2-(quinolin-4-ylamino)ethyl]benzene-1,2-diol (pH and temperature not specified in the publication, a modeled value); 0.000525 mM for CHEMBL588000 (pH and temperature not specified in the publication, a modeled value); 0.000676 mM for CHEMBL587141 (pH and temperature not specified in the publication, a modeled value); 0.000692 mM for CHEMBL591216 (pH and temperature not specified in the publication, a modeled value); 0.000708 mM for N-[2-(3,4-dimethoxyphenyl)ethyl]-6-ethoxyquinolin-4-amine (pH and temperature not specified in the publication, a modeled value); 0.000708 mM for CHEMBL529157 (pH and temperature not specified in the publication, a modeled value); 0.000708 mM for CHEMBL601831 (pH and temperature not specified in the publication, a modeled value); 0.000724 mM for CHEMBL528484 (pH and temperature not specified in the publication, a modeled value); 0.000741 mM for CHEMBL465847 (pH and temperature not specified in the publication, a modeled value); 0.000776 mM for CHEMBL390368 (pH and temperature not specified in the publication, a modeled value); 0.000933 mM for CHEMBL2414638 (pH and temperature not specified in the publication, a modeled value); 0.001175 mM for CHEMBL532976 (pH and temperature not specified in the publication, a modeled value); 0.001514 mM for 7-chloro-N-[2-(3,4-dimethoxyphenyl)ethyl]quinolin-4-amine (pH and temperature not specified in the publication, a modeled value); 0.001549 mM for CHEMBL303933 (pH and temperature not specified in the publication, a modeled value); 0.001556 mM for CHEMBL506 (pH and temperature not specified in the publication, a modeled value); 0.001578 mM for CHEMBL35228 (pH and temperature not specified in the publication, a modeled value); 0.001585 mM for 4-[2-[(7-chloroquinolin-4-yl)amino]ethyl]benzene-1,2-diol (pH and temperature not specified in the publication, a modeled value); 0.001585 mM for CHEMBL416956 (pH and temperature not specified in the publication, a modeled value); 0.001603 mM for CHEMBL2104009 (pH and temperature not specified in the publication, a modeled value); 0.001611 mM for CHEMBL1535 (pH and temperature not specified in the publication, a modeled value); 0.001611 mM for CHEMBL36 (pH and temperature not specified in the publication, a modeled value); 0.001614 mM for CHEMBL76 (pH and temperature not specified in the publication, a modeled value); 0.001837 mM for CHEMBL339049 (pH and temperature not specified in the publication, a modeled value); 0.002188 mM for N-[2-(2-bromo-4,5-dimethoxyphenyl)ethyl]quinolin-4-amine (pH and temperature not specified in the publication, a modeled value); 0.002427 mM for CHEMBL682 (pH and temperature not specified in the publication, a modeled value); 0.005248 mM for 4-[(7-chloroquinolin-4-yl)amino]-2-(diethylamino methyl)phenol (pH and temperature not specified in the publication, a modeled value)
Function: evolution (the enzyme belongs to the M18 family of proteases); physiological function (the only aspartyl aminopeptidase in Plasmodium falciparum, PfM18AAP, is essential for the survival of the organism. PfM18AAP enzyme performs various functions in the parasite and the erythrocytic host such as hemoglobin digestion, erythrocyte invasion, parasite growth and parasite escape from the host cell)
Application: drug development (the M18 aspartyl aminopeptidase is a valid target to develop antimalarial drugs)
Names used: M18 aspartyl aminopeptidase; PfM18AAP

Stressler, T.; Ewert, J.; Merz, M.; Funk, J.; Claassen, W.; Lutz-Wahl, S.; Schmidt, H.; Kuhn, A.; Fischer, L. A novel glutamyl (aspartyl)-specific aminopeptidase A from Lactobacillus delbrueckii with promising properties for application (2016), PLoS ONE, 11, e0152139 .
Organisms: Lactobacillus delbrueckii subsp. lactis, Lactobacillus delbrueckii subsp. lactis DSM 20072, Lactococcus lactis ssp. lactis, Lactococcus lactis ssp. lactis DSM 20481
Protein: F0HXE4 [Lactobacillus delbrueckii subsp. lactis, Lactobacillus delbrueckii subsp. lactis DSM 20072]
Substrates and products: L-Asp-4-nitroanilide + H2O -> L-Asp + 4-nitroaniline [Lactococcus lactis ssp. lactis, Lactobacillus delbrueckii subsp. lactis, Lactobacillus delbrueckii subsp. lactis DSM 20072, Lactococcus lactis ssp. lactis DSM 20481]; L-Glu-4-nitroanilide + H2O -> L-Glu + 4-nitroaniline [Lactococcus lactis ssp. lactis, Lactobacillus delbrueckii subsp. lactis, Lactobacillus delbrueckii subsp. lactis DSM 20072, Lactococcus lactis ssp. lactis DSM 20481]
Metals and ions: Co2+ (activates, best at 0.3125 mM) [Lactococcus lactis ssp. lactis]; Co2+ (activates, best at 0.625 mM) [Lactobacillus delbrueckii subsp. lactis]; Mn2+ (activates, best at 0.3125 mM) [Lactococcus lactis ssp. lactis]; Mn2+ (activates, best at 1.25 mM) [Lactobacillus delbrueckii subsp. lactis]; Lb-PepA activity decreases significantly with metal salt concentrations above the optimum concentrations determined [Lactobacillus delbrueckii subsp. lactis]; Lc-PepA activity decreases only slightly or is almost constant with metal salt concentrations above the optimum concentrations determined [Lactococcus lactis ssp. lactis]; Zn2+ (activates, best at 5 mM) [Lactococcus lactis ssp. lactis]; Zn2+ (slight activation, best at 0.625 mM) [Lactobacillus delbrueckii subsp. lactis]
Activators (+): E64 (slight activation) [Lactobacillus delbrueckii subsp. lactis]
Inhibitors (-): 1,10-phenanthroline (21% at 1.0 mM, complete inhibition at 10 mM) [Lactobacillus delbrueckii subsp. lactis]; 1,10-phenanthroline (complete inhibition at 1-10 mM) [Lactococcus lactis ssp. lactis]; 2-mercaptoethanol (58% inhibition at 0.01 mM, 96% at 0.1 mM) [Lactococcus lactis ssp. lactis]; acetone (21.5% inhibition at 4.2% v/v) [Lactobacillus delbrueckii subsp. lactis]; acetone (37.2% inhibition at 4.2% v/v) [Lactococcus lactis ssp. lactis]; dimethylformamide (78.1% inhibition at 4.2% v/v) [Lactobacillus delbrueckii subsp. lactis]; dimethylformamide (84.9% inhibition at 4.2% v/v) [Lactococcus lactis ssp. lactis]; DMSO (15.1% inhibition at 4.2% v/v) [Lactobacillus delbrueckii subsp. lactis]; DMSO (13.9% inhibition at 4.2% v/v) [Lactococcus lactis ssp. lactis]; DTT (12% inhibition at 0.1 mM) [Lactobacillus delbrueckii subsp. lactis]; DTT (69% inhibition at 0.001 mM, 94% at 0.1 mM) [Lactococcus lactis ssp. lactis]; E64 (slight inhibition) [Lactococcus lactis ssp. lactis]; EDTA (complete inhibition at 1.0 mM) [Lactobacillus delbrueckii subsp. lactis, Lactococcus lactis ssp. lactis]; ethanol (16.3% inhibition at 4.2% v/v) [Lactobacillus delbrueckii subsp. lactis]; ethanol (25.7% inhibition at 4.2% v/v) [Lactococcus lactis ssp. lactis]; Imidazol (34% inhibition at 40 mM) [Lactobacillus delbrueckii subsp. lactis]; Imidazol (21% inhibition at 40 mM) [Lactococcus lactis ssp. lactis]; L-Asp (39.5% inhibition at 10 mM, no inhibition at 0.1-1.0 mM, product inhibition versus substrate L-Asp-4-nitroanilide, and 33.8% inhibition at 10 mM and no inhibition at 0.1-1.0 mM, product inhibition versus substrate L-Glu-4-nitroanilide) [Lactobacillus delbrueckii subsp. lactis]; L-Asp (21.8% inhibition at 10 mM and no inhibition at 0.1-1.0 mM, product inhibition versus substrate L-Asp-4-nitroanilide, and 24.0% inhibition at 10 mM and no inhibition at 0.1-1.0 mM, product inhibition versus substrate L-Glu-4-nitroanilide) [Lactococcus lactis ssp. lactis]; L-Glu (product inhibition of enzyme Lc-PepA, 8.4% inhibition at 0.1 mM, 17.7% at 10 mM, product inhibition versus substrate L-Asp-4-nitroanilide, and 1.47% inhibition at 0.1 mM, 31.4% at 10 mM, product inhibition versus substrate L-Glu-4-nitroanilide) [Lactococcus lactis ssp. lactis]; enzyme Lb-PepA is not product-inhibited by L-Glu. Lb-PepA activity decreases significantly with metal salt concentrations above the optimum concentrations determined. Poor inhibition at 1.0 mM 2-mercaptoethanol, no inhibition by pepstatin A at 0.1-10 mM [Lactobacillus delbrueckii subsp. lactis]; pepstatin A (slight inhibition) [Lactococcus lactis ssp. lactis]; PMSF (35% inhibition at 10 mM) [Lactobacillus delbrueckii subsp. lactis]; PMSF (32% inhibition at 10 mM) [Lactococcus lactis ssp. lactis]; SDS (73% at 1.0 mM, complete inhibition at 10 mM) [Lactobacillus delbrueckii subsp. lactis]; SDS (63% at 1.0 mM, 97% inhibition at 10 mM) [Lactococcus lactis ssp. lactis]
KM: Michaelis-Menten kinetics [Lactococcus lactis ssp. lactis, Lactobacillus delbrueckii subsp. lactis]; 0.19 mM for L-Glu-4-nitroanilide (pH 6.0, 60°C, recombinant enzyme) [Lactococcus lactis ssp. lactis]; 0.34 mM for L-Asp-4-nitroanilide (pH 6.0, 60°C, recombinant enzyme) [Lactococcus lactis ssp. lactis]; 1.21 mM for L-Asp-4-nitroanilide (pH 6.0, 60°C, recombinant enzyme) [Lactobacillus delbrueckii subsp. lactis]; 25.2 mM for L-Glu-4-nitroanilide (pH 6.0, 60°C, recombinant enzyme) [Lactobacillus delbrueckii subsp. lactis]
Source tissue: the Lb-PepA activity decreases during the stationary growth phase, which is caused by degradation of the enzyme [Lactobacillus delbrueckii subsp. lactis]
Subunits: homododecamer (12 * 40000, recombinant His6-tagged enzyme, SDS-PAGE, 12 * 39400, about, sequence calculation) [Lactococcus lactis ssp. lactis]; homododecamer (12 * 41000, recombinant His6-tagged enzyme, SDS-PAGE, 12 * 41100, about, sequence calculation) [Lactobacillus delbrueckii subsp. lactis]
Molecular weight: 470000 Da (recombinant His6-tagged enzyme, gel filtration) [Lactococcus lactis ssp. lactis]; 508000 Da (recombinant His6-tagged enzyme, gel filtration) [Lactobacillus delbrueckii subsp. lactis]
pH optimum: 6 [Lactobacillus delbrueckii subsp. lactis]; 8 [Lactococcus lactis ssp. lactis]
pH range: 5-10 (recombinant enzyme, activity range, profile overview) [Lactococcus lactis ssp. lactis]; 5-8 (recombinant enzyme, activity range, profile overview) [Lactobacillus delbrueckii subsp. lactis]
Temperature optimum: 60 °C [Lactobacillus delbrueckii subsp. lactis]; 65 °C [Lactococcus lactis ssp. lactis]
Temperature range: 10-80 °C (recombinant enzyme, activity range, profile overview) [Lactococcus lactis ssp. lactis]; 20-75 °C (recombinant enzyme, activity range, profile overview) [Lactobacillus delbrueckii subsp. lactis]
Thermal stability: purified recombinant His-tagged enzyme, completely stable for over 70 h [Lactococcus lactis ssp. lactis]; purified recombinant His-tagged enzyme, over 80% activity remaining after 70 h [Lactobacillus delbrueckii subsp. lactis]; 40 °C (purified recombinant His-tagged enzyme, over 60% activity remaining after 70 h) [Lactobacillus delbrueckii subsp. lactis]; 45 °C (purified recombinant His-tagged enzyme, half-life at 5°C is about 20 h, inactivation within 70 h) [Lactococcus lactis ssp. lactis]; 50 °C (purified recombinant His-tagged enzyme, over 15% activity remaining after 70 h) [Lactobacillus delbrueckii subsp. lactis]; 55 °C (purified recombinant His-tagged enzyme, half-life at 65°C is about 4-5 h, inactivation within 65 h) [Lactococcus lactis ssp. lactis]; 60 °C (purified recombinant His-tagged enzyme, inactivation within 10 h) [Lactobacillus delbrueckii subsp. lactis]; 65 °C (purified recombinant His-tagged enzyme, half-life at 65°C is about 2 h, inactivation within 10 h) [Lactococcus lactis ssp. lactis]
Cloning: gene pepA, recombinant expression of C-terminally His6-tagged enzyme in Escherichia coli strain BL21(DE3) [Lactococcus lactis ssp. lactis, Lactobacillus delbrueckii subsp. lactis]
Purification: recombinant C-terminally His6-tagged enzyme from Escherichia coli strain BL21(DE3) by nickel affinity chromatography [Lactococcus lactis ssp. lactis, Lactobacillus delbrueckii subsp. lactis]
Names used: glutamyl (aspartyl)-specific aminopeptidase A [Lactococcus lactis ssp. lactis, Lactobacillus delbrueckii subsp. lactis]; Lb-PepA [Lactobacillus delbrueckii subsp. lactis]; Lc-PepA [Lactococcus lactis ssp. lactis]; see also EC 3.4.11.7 [Lactococcus lactis ssp. lactis, Lactobacillus delbrueckii subsp. lactis]; PepA [Lactococcus lactis ssp. lactis, Lactobacillus delbrueckii subsp. lactis]

Gontijo, F.A.; de Melo, A.T.; Pascon, R.C.; Fernandes, L.; Paes, H.C.; Alspaugh, J.A.; Vallim, M.A. The role of aspartyl aminopeptidase (Ape4) in Cryptococcus neoformans virulence and authophagy (2017), PLoS ONE, 12, e0177461 .
Organisms: Cryptococcus neoformans var. grubii, Cryptococcus neoformans var. grubii ATCC 208821, Cryptococcus neoformans var. grubii CBS 10515, Cryptococcus neoformans var. grubii FGSC 9487
Protein: CNAG_01169 (J9VNI6) (i.e. Filobasidiella neoformans var. grubii, serotype A) [Cryptococcus neoformans var. grubii, Cryptococcus neoformans var. grubii ATCC 208821, Cryptococcus neoformans var. grubii CBS 10515, Cryptococcus neoformans var. grubii FGSC 9487]
Function: malfunction (a Cryptococcus neoformans ape4 knockout mutant does not grow at 37°C, and also has defects in the expression of important virulence factors such as phospholipase production and capsule formation. The ape4 mutants are sensitive to high temperature growth. ape4 Mutation affects multiple virulence factors in Cryptococcus neoformans) [Cryptococcus neoformans var. grubii]; physiological function (Cryptococcus neoformans Ape4 activity is required by facultative intracellular pathogen to survive within macrophages, as well as for virulence in an animal model of cryptococcal infection. The enzyme is involved in autophagy. Cryptococcus neoformans autophagy-related genes are modulated during nitrogen starvation and thermal stress, overview The APE4 gene is involved in multi-stress resistance, aspartyl aminopeptidase encoded by APE4 is important during response to osmotic/salt stress) [Cryptococcus neoformans var. grubii]
Expression: the APE4 expression pattern is influenced by nitrogen starvation and high temperature [Cryptococcus neoformans var. grubii]; up-regulated (APE4 expression is induced by the combination of nutrient and thermal stress) [Cryptococcus neoformans var. grubii]
Localisation: cytosol [Cryptococcus neoformans var. grubii]; vesicle (Ape4 is localized within the vesicles formed in response to nitrogen starvation and high temperatures. The GFP-Ape4 fusion protein co-localized with intracytoplasmic vesicles during nitrogen depletion) [Cryptococcus neoformans var. grubii]
Source tissue: the APE4 expression pattern is influenced by nitrogen starvation and high temperature, APE4 expression is induced by the combination of nutrient and thermal stress [Cryptococcus neoformans var. grubii]
Variants: random insertional mutagenesis, the ape4 mutants are sensitive to high temperature growth. ape4 Mutation affects multiple virulence factors in Cryptococcus neoformans [Cryptococcus neoformans var. grubii]
Cloning: gene ape4, located on chromosome 5, sequence comparisons, recombinant expression of GFP-tagged enzyme in Cryptococcus neoformans [Cryptococcus neoformans var. grubii]
Names used: Ape4 [Cryptococcus neoformans var. grubii]; Ape4 aspartyl aminopeptidase [Cryptococcus neoformans var. grubii]; Ape4 metalloprotease [Cryptococcus neoformans var. grubii]; aspartyl aminopeptidase [Cryptococcus neoformans var. grubii]; CNAG_01169 [Cryptococcus neoformans var. grubii]

Zheng, J.; Cheng, Z.; Jia, H.; Zheng, Y. Characterization of aspartyl aminopeptidase from Toxoplasma gondii (2016), Sci. Rep., 6, 34448 .
Organisms: Toxoplasma gondii, Toxoplasma gondii ATCC 50853, Toxoplasma gondii GT1, Toxoplasma gondii RH
Protein: S7UJV5 [Toxoplasma gondii, Toxoplasma gondii ATCC 50853, Toxoplasma gondii GT1, Toxoplasma gondii RH]
Substrates and products: L-Asp-7-amido-4-methylcoumarin + H2O -> L-Asp + 7-amino-4-methylcoumarin [Toxoplasma gondii, Toxoplasma gondii GT1, Toxoplasma gondii RH, Toxoplasma gondii ATCC 50853]; L-Glu-7-amido-4-methylcoumarin + H2O -> L-Glu + 7-amino-4-methylcoumarin [Toxoplasma gondii, Toxoplasma gondii GT1, Toxoplasma gondii RH, Toxoplasma gondii ATCC 50853]; rTgAAP has a strict preference for Asp-7-amido-4-methylcoumarin and Glu-7-amido-4-methylcoumarin, the catalytic efficiency of the enzyme is higher with L-Glu-7-amido-4-methylcoumarin than with L-Asp-7-amido-4-methylcoumarin. No activity with Ala-, Arg-, Cys-, Leu-, Lys, Met-, Phe, Trp-, and Tyr-7-amido-4-methylcoumarin, and poor activity with His-, Ser-, and Pro-7-amido-4-methylcoumarin [Toxoplasma gondii, Toxoplasma gondii GT1, Toxoplasma gondii RH, Toxoplasma gondii ATCC 50853]
Metals and ions: Co2+ (activates about 6fold at 1 mM) [Toxoplasma gondii]; Fe2+ (activates over 2fold at 1 mM) [Toxoplasma gondii]; Mg2+ (activates slightly at 1 mM) [Toxoplasma gondii]; Mn2+ (activates about 2.5fold at 1 mM) [Toxoplasma gondii]; AAP is a metalloaminopeptidase, M18 metalloaminopeptidases use metal ions to increase their substrate specificity for N-terminal acidic amino acids, beyond aspartic and glutamic acids [Toxoplasma gondii]; Ni2+ (activates about 2fold at 1 mM) [Toxoplasma gondii]
Inhibitors (-): Ca2+ (slight inhibition) [Toxoplasma gondii]; CID 23724194 (a PfM18AAP inhibitor, leads to over 50% inhibition at 1 mM) [Toxoplasma gondii]; Cu2+ (strong inhibition) [Toxoplasma gondii]; Zn2+ (strong inhibition) [Toxoplasma gondii]
kcat/KM: 85.66 mM-1 s-1 for L-Asp-7-amido-4-methylcoumarin (pH 7.5, 37°C, recombinant enzyme, with Co2+) [Toxoplasma gondii]; 190.16 mM-1 s-1 for L-Glu-7-amido-4-methylcoumarin (pH 7.5, 37°C, recombinant enzyme, with Co2+) [Toxoplasma gondii]
Function: evolution (enzyme AAP belongs to the M18 family of peptidases) [Toxoplasma gondii]; malfunction (TgAAP knockout inhibits the attachment/invasion, replication, and substrate-specific activity in Toxoplasma gondii. TgAAP knockout affects the growth of Toxoplasma gondii but does not completely abolish parasite replication and growth) [Toxoplasma gondii]
Localisation: cytoplasm [Toxoplasma gondii]
Variants: knockout of enzyme TgAAP using the CRISPR/Cas9 knockout system, knockout plasmid pCD-TgAAP is constructed by inserting DHFR coding sequence and TgAAP-specific single guide RNA (gRNA) into plasmid pSAG1::CAS9-U6::sgUPRT, which contains Cas9, nuclear localization signal (NLS), and expresses GFP fusion element. The substrate activity is almost completely lost in the DELTATgAAP strain, thus, no other enzyme complements the TgAAP activity [Toxoplasma gondii]
Subunits: oligomer (x * 80000, recombinant GST-tagged enzyme, SDS-PAGE, x * 56000, about, untagged enzyme, sequence calculation) [Toxoplasma gondii]
Molecular weight: 240000 Da (recombinant enzyme trimer, native PAGE) [Toxoplasma gondii]; 960000 Da (recombinant enzyme dodecamer, native PAGE) [Toxoplasma gondii]
pH optimum: 7.5 (assay at, recombinant enzyme) [Toxoplasma gondii]; 8 (assay at, native enzyme) [Toxoplasma gondii]
Temperature optimum: 37 °C (assay at) [Toxoplasma gondii]
Cloning: gene TGGT1_297970, DNA and amino acid sequence determination and analysis, sequence comparisons and phylogenetic analysis, recombinant expression of GST-tagged enzyme in Escherichia coli [Toxoplasma gondii]
Purification: recombinant GST-tagged enzyme from Escherichia coli by glutathione affinity chromatography and dialysis [Toxoplasma gondii]
Application: drug development (enzyme TgAAP deletion results in inhibition, but not abolition, of invasion and growth of Toxoplasma gondii in cell culture, thus indicating that the enzyme may be a promising adjunct target for anti-toxoplasma drug development) [Toxoplasma gondii]
Names used: AAP [Toxoplasma gondii]; aspartyl aminopeptidase [Toxoplasma gondii]; TgAAP [Toxoplasma gondii]; TGGT1_297970 [Toxoplasma gondii]